Pathway: Alzheimer
Organism: Homo sapiens
SIGNOR pathway: SIGNOR-ADView

Alzheimer's disease (AD) is one of the major causes of dementia, AD is a brain disorder affecting the elderly and is characterized by the formation of two main protein aggregates: senile plaques and neurofibrillary tangles, which are involved in the process leading to progressive neuronal degeneration and death. The senile plaques are generated by a deposition in the human brain of fibrils of the beta-amyloid peptide (Abeta), a fragment derived from the proteolytic processing of the amyloid precursor protein (APP). Tau protein is the major component of paired helical filaments (PHFs), which form a compact filamentous network described as neurofibrillary tangles (NFTs).Two main protein kinases have been shown to be involved in anomalous tau phosphorylations: the cyclin-dependent kinase Cdk5 and glycogen synthase kinase GSK3beta. Several different studies have provided evidence implicating oxidative stress, calcium balance and mitochondrial apoptotic pathways a as major pathogenic mechanism in AD.

Causal relations, from stimulus to outcome:
- NCSTN (Nicastrin) is a component of gamma-secretase (complex).
  Evidence (PMID 25610395; Homo sapiens): -Secretase is a four subunit, 19-pass transmembrane enzymeBiochemical studies indicated that -secretase activity is catalyzed by the presenilin (PS)-containing macromolecular complex (Li et al., 2000a). The search for other components of the complex revealed three additional proteins: nicastrin (Nct), anterior pharynx-defective-1 (Aph-1), and presenilin enhancer-2 (Pen-2)
- PSEN1 (Presenilin-1) is a component of gamma-secretase (complex).
  Evidence (PMID 25610395; Homo sapiens): -Secretase is a four subunit, 19-pass transmembrane enzymeBiochemical studies indicated that -secretase activity is catalyzed by the presenilin (PS)-containing macromolecular complex (Li et al., 2000a). The search for other components of the complex revealed three additional proteins: nicastrin (Nct), anterior pharynx-defective-1 (Aph-1), and presenilin enhancer-2 (Pen-2)
- CDK5R1 (Cyclin-dependent kinase 5 activator 1) is a component of CDK5/CDK5R1 (complex).
  Evidence (PMID 11331872; Homo sapiens): Induced p35 forms a complex with Cdk5 and activates its kinase activity
- CYCS (Cytochrome c) is a component of Apoptosome (complex).
  Evidence (PMID 10206961; in vitro): APAF-1 binds and hydrolyzes ATP or dATP to ADP or dADP, respectively. The hydrolysis of ATP/dATP and the binding of cytochrome c promote APAF-1 oligomerization, forming a large multimeric APAF-1.cytochrome c complex. Such a complex can be isolated using gel filtration chromatography and is by itself sufficient to recruit and activate procaspase-9.
- APAF1 (Apoptotic protease-activating factor 1) is a component of Apoptosome (complex).
  Evidence (PMID 10206961; in vitro): APAF-1 binds and hydrolyzes ATP or dATP to ADP or dADP, respectively. The hydrolysis of ATP/dATP and the binding of cytochrome c promote APAF-1 oligomerization, forming a large multimeric APAF-1.cytochrome c complex. Such a complex can be isolated using gel filtration chromatography and is by itself sufficient to recruit and activate procaspase-9.
- TNF (Tumor necrosis factor) up-regulates the activity of TNFRSF1A by binding.
  Evidence (PMID 17151142; Homo sapiens): TNF-α has two distinct plasma membrane receptors known as p55 and p75. These data indicate that myogenic activation of p38 requires TNF-alpha receptor-mediated signaling
  Evidence (PMID 14732063; Homo sapiens): Tumour necrosis factor (TNF) exerts two main effects: a beneficial one as an anti-infection, anti-tumour cytokine, and a detrimental one in the systemic inflammatory response syndrome (SIRS). Two receptors (TNF-R) mediate these effects. two distinct types of TNF-Rs have been identified and molecularly cloned: TNF-R55 (also referred to as TNFR1, p55 or CD120a) and TNF-R75 (also called TNFR2, p75 or CD120b)
  Evidence (PMID 21133840; Homo sapiens): TNF alpha and IFN gamma exhibit a cross-talk at the level of TNFR1 to induce activation of macrophages
  Evidence (PMID 23070005; Homo sapiens): For TNFR1, the cytokine TNFα binds to the receptor and triggers its trimerization, which leads to the assembly of the receptor complex and initiation of signaling.
  Evidence (PMID 10634209; Homo sapiens): TNF-induced apoptosis is mediated primarily through the activation of type I receptors
  Evidence (PMID 11502070; Homo sapiens): Binding of tnf to the extracellular domain of tnfrsf1a leads to homotrimerization.
- CAST (Calpastatin) down-regulates the activity of CAPN1 by binding.
  Evidence (PMID 25969760; Homo sapiens, Alzheimer disease specific cell type): In addition to Ca2+, calpastatin has a key role in the regulation of calpain. Calpastatin, a heat-stable protein ranging from ~70 to ~140 kDa of apparent molecular weight depending on the cell type, is considered a specific endogenous inhibitor of calpains The calpastatin molecule contains four inhibitory units [75–77]. Each of these units binds to one calpain molecule [75–77]. Therefore, the ratio calpain/calpastatin plays a key role in the regulation of calpain activity [78–80]. The inhibitory effect of calpastatin requires Ca2+-dependent high-affinity binding to three sites of calpain
- NCSTN up-regulates PSEN1 by binding.
  Evidence (PMID 14572442; Homo sapiens, ovary; Gamma secretase subunit. Leads to PS1/PS2 eterodimer complex stabilisation): Nicastrin, a transmembrane glycoprotein, forms high molecular weight complexes with presenilin 1 and presenilin 2.
  Evidence (PMID 12471034; Homo sapiens; Gamma secretase subunit. Leads to PS1/PS2 eterodimer complex stabilisation): Nicastrin, a transmembrane glycoprotein, forms high molecular weight complexes with presenilin 1 and presenilin 2.
  Evidence (PMID 12603837; Homo sapiens; Gamma secretase subunit. Leads to PS1/PS2 eterodimer complex stabilisation): Nicastrin, a transmembrane glycoprotein, forms high molecular weight complexes with presenilin 1 and presenilin 2.
- NCSTN up-regulates PSEN2 by binding.
  Evidence (PMID 10993067; Homo sapiens; Gamma secretase subunit. Leads to PS1/PS2 eterodimer complex stabilisation): Nicastrin, a transmembrane glycoprotein, forms high molecular weight complexes with presenilin 1 and presenilin 2.
- CAPN1 (Calpain-1 catalytic subunit) down-regulates the activity of MAPT by cleavage.
  Evidence (PMID 25969760; Homo sapiens, Alzheimer disease specific cell type): Besides tau phosphorylation, calpain activation might play a role in tau-mediated neurodegeneration by inducing tau cleavage. In vitro studies have shown that both fetal and adult tau isoforms are rapidly proteolyzed by calpains
- CAPN1 up-regulates the activity of CDK5/CDK5R1 (complex) by cleavage.
  Evidence (PMID 25969760; Homo sapiens, Alzheimer disease specific cell type): Calpains also modulate the activity of CDK5. Physiologically, CDK 5 is activated by p35 and its cleaved product p25. The latter has a longer half life than p35 and therefore it is a more potent activator of CDK5. The cleavage of p35 to p25 is mediated by calpain
- CAPN1 up-regulates the activity of GSK3B by cleavage.
  Evidence (PMID 25969760; Homo sapiens, Alzheimer disease specific cell type): Thus, it has been shown that calpain cleaves the inhibitory domain of GSK3 generating two fragments of 40 and 30 kDa. This cleavage enhanced activity of the kinase
- CAPN1 up-regulates the activity of GSK3A by cleavage.
  Evidence (PMID 25969760; Homo sapiens, Alzheimer disease specific cell type): Thus, it has been shown that calpain cleaves the inhibitory domain of GSK3 generating two fragments of 40 and 30 kDa. This cleavage enhanced activity of the kinase
- CAPN1 up-regulates the activity of CDK5R1 by cleavage.
  Evidence (PMID 25969760; Homo sapiens, Alzheimer disease specific cell type): Calpains also modulate the activity of CDK5. Physiologically, CDK 5 is activated by p35 and its cleaved product p25. The latter has a longer half life than p35 and therefore it is a more potent activator of CDK5. The cleavage of p35 to p25 is mediated by calpain
- TNFRSF1A (Tumor necrosis factor receptor superfamily member 1A) up-regulates the activity of TRADD by binding.
  Evidence (PMID 11502070; Homo sapiens): The death domain of tnfrsf1a provides a novel molecular interface that interacts specifically with the death domain of tradd.
  Evidence (PMID 7758105; Homo sapiens, HEK-293 cell): We have identified a novel 34 kda protein, designated tradd, that specifically interacts with an intracellular domain of tnfr1 tradd interacts with the death domain of tnfrsf1a to initiate distinct signaling cascades for two of the most important biological activities of tnf, nf-kb activation and programmed cell death tradd, a novel protein that specifically interacts with the death domain of tnfr1 and activates signaling pathways for both of these activities when overexpressed.
  Evidence (PMID 21232017; Mus musculus, MEF cell, macrophage): TRADD and RIP1 contain a C‐terminal death domain which mediates binding to the death domain of TNFR1. Upon association with ligated TNFR1, TRADD further recruits the adapter protein TRAF2 via its N‐terminal TRAF‐binding domain
- PSEN1 up-regulates gamma-secretase (complex) by cleavage.
  Evidence (PMID 10497236; Homo sapiens; Gamma secretase subunit that leads a proteolitic cleavage through Asp257 and Asp385 after transport to cell surface.): Presenilin-1 (ps1), a polytopic membrane protein primarily localized to the endoplasmic reticulum, is required for efficient proteolysis of both notch and beta-amyloid precursor protein (app) within their trans- membrane domains.
  Evidence (PMID 10593990; Homo sapiens; Gamma secretase subunit that leads a proteolitic cleavage through Asp257 and Asp385 after transport to cell surface.): Presenilin-1 (ps1), a polytopic membrane protein primarily localized to the endoplasmic reticulum, is required for efficient proteolysis of both notch and beta-amyloid precursor protein (app) within their trans- membrane domains.
- gamma-secretase (complex: PSEN1, NCSTN, APH1A, PSENEN) up-regulates the activity of APP by cleavage.
  Evidence (PMID 19958215; Homo sapiens, Alzheimer disease specific cell type): The production and accumulation of the beta amyloid protein (Abeta) is a key event in the cascade of oxidative and inflammatory processes that characterizes Alzheimer's disease (AD). A multi-subunit enzyme complex, referred to as gamma (gamma) secretase, plays a pivotal role in the generation of Abeta from its parent molecule, the amyloid precursor protein (APP).
- APP (Amyloid-beta precursor protein) up-regulates GSK3A (indirect).
  Evidence (PMID 16446437; Homo sapiens, neuron): These results suggest a direct relationship between app proteolytic processing, but not amyloid-_, in gsk-3_ activation and tau phosphorylation in human neurons.
- APP up-regulates Amyloid_fibril_formation (phenotype) (indirect).
  Evidence (PMID 11578751; Homo sapiens): Neurodegeneration in Alzheimer's disease is a pathologic condition of cells rather than an accelerated way of aging. The senile plaques are generated by a deposition in the human brain of fibrils of the β-amyloid peptide (Aβ), a fragment derived from the proteolytic processing of the amyloid precursor protein (APP). Tau protein is the major component of paired helical filaments (PHFs), which form a compact filamentous network described as neurofibrillary tangles (NFTs).
- APP up-regulates the activity of NAE1 by binding.
  Evidence (PMID 25568892; Homo sapiens, Alzheimer disease specific cell type): Alzheimer's disease (AD) is the gradual loss of the cognitive function due to neuronal death. Currently no therapy is available to slow down, reverse or prevent the disease. Here we analyze the existing data in literature and hypothesize that the physiological function of the Amyloid Precursor Protein (APP) is activating the AppBp1 pathway and this function is gradually lost during the progression of AD pathogenesis.
- MAPT (Microtubule-associated protein tau) up-regulates Neurofibrillary tangle formation (phenotype) (indirect).
  Evidence (PMID 11578751; Homo sapiens): Tau is a multifunctional microtubule-associated protein that plays major roles in the assembly of microtubules, the stabilization of microtubules against dynamic instability, and in bridging these polymers with other cytoskeletal filaments 43, 44, 45, 46 and 47. In normal brain, the equilibrium between phosphorylations and dephosphorylations of tau modulates the stability of the cytoskeleton and consequently axonal morphology. The earliest modification found in Alzheimer brains consists of hyperphosphorylations on tau by the action of different protein kinase and phosphatase systems that appear to lead to structural and conformational changes in this protein, thus affecting its binding with tubulin and the capacity to promote microtubule assembly
- MAPT down-regulates Neurofibrillary tangle formation (phenotype) (indirect).
  Evidence (PMID 11578751; Homo sapiens): Tau is a multifunctional microtubule-associated protein that plays major roles in the assembly of microtubules, the stabilization of microtubules against dynamic instability, and in bridging these polymers with other cytoskeletal filaments 43, 44, 45, 46 and 47. In normal brain, the equilibrium between phosphorylations and dephosphorylations of tau modulates the stability of the cytoskeleton and consequently axonal morphology. The earliest modification found in Alzheimer brains consists of hyperphosphorylations on tau by the action of different protein kinase and phosphatase systems that appear to lead to structural and conformational changes in this protein, thus affecting its binding with tubulin and the capacity to promote microtubule assembly
- GSK3A (Glycogen synthase kinase-3 alpha) up-regulates GSK3A by phosphorylation at Tyr279 (RGEPNVSyICSRYYR).
  Evidence (PMID 18701488; Homo sapiens, glioblastoma cell): Gsk3a is activated by phosphorylation at tyr-279.
- GSK3A down-regulates MAPT by phosphorylation at Ser579 (NVKSKIGsTENLKHQ).
  Evidence (PMID 7566348; Homo sapiens, neuron): The ability of p42 map and p44 map kinases, glycogen synthase kinases 3 alpha and 3 beta (gsk-3 alpha and gsk-3 beta) to phosphorylate tau in transfected cos cells was investigated. Both gsk-3 alpha and gsk-3 beta phosphorylated tau to produce a phf-like state of phosphorylation but the map kinases failed to induce such a transformation in tau.
  Evidence (PMID 9771888; Homo sapiens, neuron; The effect has been demonstrated using P10636-8): Tau is phosphorylated by gsk-3 at several sites found in alzheimer disease and its biological activity markedly inhibited only after it is prephosphorylated by a-kinase.
- GSK3A down-regulates the activity of MAPT by phosphorylation at Ser641 (KVTSKCGsLGNIHHK).
  Evidence (PMID 7706316; Homo sapiens, Alzheimer disease specific cell type): Microtubule-associated protein/microtubule affinity-regulating kinase (p110mark). A novel protein kinase that regulates tau-microtubule interactions and dynamic instability by phosphorylation at the Alzheimer-specific site serine 262.
- GSK3B (Glycogen synthase kinase-3 beta) down-regulates the activity of PSEN1 by phosphorylation at Ser353 (SHLGPHRsTPESRAA), Ser357 (PHRSTPEsRAAVQEL); acting in GSK3B/Axin/APC.
  Evidence (PMID 17360711; Homo sapiens, HEK-293 cell): We demonstrate that phosphorylation of serines 353 and 357 by glycogen synthase kinase-3beta (gsk3beta) induces a structural change of the hydrophilic loop of ps1the structural change of ps1 reduces the interaction with beta-catenin leading to decreased phosphorylation and ubiquitination of beta-catenin.
- GSK3B down-regulates the activity of MAPT by phosphorylation at Thr522 (SSPGSPGtPGSRSRT), Thr548 (KKVAVVRtPPKSPSS), Ser512 (PPKSGDRsGYSSPGS), Ser717 (VYKSPVVsGDTSPRH), Ser515 (SGDRSGYsSPGSPGT), Ser519 (SGYSSPGsPGTPGSR), Thr529 (TPGSRSRtPSLPTPP), Ser721 (PVVSGDTsPRHLSNV), Ser713 (GAEIVYKsPVVSGDT), Thr534 (SRTPSLPtPPTREPK), Ser516 (GDRSGYSsPGSPGTP), Thr498 (KTPPAPKtPPSSGEP), Ser531 (GSRSRTPsLPTPPTR).
  Evidence (PMID 12387894; Homo sapiens, Alzheimer disease specific cell type): We found that cdk5 phosphorylated tau(441) at Thr-181, Ser-199, Ser-202, Thr-205, Thr-212, Ser-214, Thr-217, Thr-231, Ser-235, Ser-396, and Ser-404, but not at Ser-262, Ser-400, Thr-403, Ser-409, Ser-413, or Ser-422. GSK-3beta phosphorylated all the cdk5-catalyzed sites above except Ser-235.
  Evidence (PMID 9771888; Homo sapiens, Alzheimer disease specific cell type): Sequencing of 32P-labeled trypsin phosphopeptides from tau prephosphorylated by A-kinase (using unlabeled ATP) and further phosphorylated by GSK-3 in the presence of [gamma-32P]ATP revealed that Ser-195, Ser-198, Ser-199, Ser-202, Thr-205, Thr-231, Ser-235, Ser-262, Ser-356 and Ser-404 are phosphorylated, whereas if tau is not prephosphorylated by A-kinase, GSK-3 phosphorylates it at Thr-181, Ser-184, Ser-262, Ser-356 and Ser-400. These data suggest that (i) prephosphorylation of tau by A-kinase makes additional and different sites accessible for phosphorylation by GSK-3; (ii) phosphorylation of tau at these additional sites further inhibits the biological activity of tau in its ability to bind to microtubules and promote microtubule assembly.
  Evidence (PMID 12387894; Homo sapiens, Alzheimer disease specific cell type): Sequencing of 32P-labeled trypsin phosphopeptides from tau prephosphorylated by A-kinase (using unlabeled ATP) and further phosphorylated by GSK-3 in the presence of [gamma-32P]ATP revealed that Ser-195, Ser-198, Ser-199, Ser-202, Thr-205, Thr-231, Ser-235, Ser-262, Ser-356 and Ser-404 are phosphorylated, whereas if tau is not prephosphorylated by A-kinase, GSK-3 phosphorylates it at Thr-181, Ser-184, Ser-262, Ser-356 and Ser-400. These data suggest that (i) prephosphorylation of tau by A-kinase makes additional and different sites accessible for phosphorylation by GSK-3; (ii) phosphorylation of tau at these additional sites further inhibits the biological activity of tau in its ability to bind to microtubules and promote microtubule assembly.
  Evidence (PMID 9832145; Homo sapiens, Alzheimer disease specific cell type): Sequencing of 32P-labeled trypsin phosphopeptides from tau prephosphorylated by A-kinase (using unlabeled ATP) and further phosphorylated by GSK-3 in the presence of [gamma-32P]ATP revealed that Ser-195, Ser-198, Ser-199, Ser-202, Thr-205, Thr-231, Ser-235, Ser-262, Ser-356 and Ser-404 are phosphorylated, whereas if tau is not prephosphorylated by A-kinase, GSK-3 phosphorylates it at Thr-181, Ser-184, Ser-262, Ser-356 and Ser-400. These data suggest that (i) prephosphorylation of tau by A-kinase makes additional and different sites accessible for phosphorylation by GSK-3; (ii) phosphorylation of tau at these additional sites further inhibits the biological activity of tau in its ability to bind to microtubules and promote microtubule assembly.
- GSK3B down-regulates MAPT by phosphorylation at Ser396 (DDKKAKTsTRSSAKT), Ser400 (AKTSTRSsAKTLKNR), Ser519 (SGYSSPGsPGTPGSR), Ser516 (GDRSGYSsPGSPGTP), Thr534 (SRTPSLPtPPTREPK), Ser579 (NVKSKIGsTENLKHQ), Thr548 (KKVAVVRtPPKSPSS), Ser721 (PVVSGDTsPRHLSNV), Thr522 (SSPGSPGtPGSRSRT).
  Evidence (PMID 20679343; Homo sapiens, Alzheimer disease specific cell type): Alzheimer disease neurons are characterized by extraneuronal plaques formed by aggregated amyloid-? Peptide and by intraneuronal tangles composed of fibrillar aggregates of the microtubule-associated tau protein. Tau is mostly found in a hyperphosphorylated form in these tangleswe find that three residues can be phosphorylated (ser-396, ser-400, and ser-404) by gsk3?
  Evidence (PMID 21443865): The MAPT H1 haplotype and subhaplotypes may be associated with sporadic tauopathies including AD. And that, tau's phosphorylation is regulated by many protein kinases, including glycogen synthase kinase 3beta (GSK3B).
  Evidence (PMID 17078951; Homo sapiens; The effect has been demonstrated using P10636-8): Here, we found that prephosphorylation by pka promotes gsk-3beta-catalyzed tau phosphorylation at thr181, ser199, ser202, thr205, thr217, thr231, ser396 and ser422
  Evidence (PMID 20308788; Homo sapiens, brain; The effect has been demonstrated using P10636-8): Abnormal hyperphosphorylation of tau appears to be crucial in neurofibrillary degeneration in alzheimer's disease (ad). Gsk-3beta phosphorylated tau at many sites, with ser199, thr205, and ser396 being the most favorable sites in cells.
  Evidence (PMID 21215781; Homo sapiens; The effect has been demonstrated using P10636-8): Tau pseudophosphorylation at specific sites such as s262, s293, s324 and s356 was reported to induce tau conformational change and attenuate tau binding to microtubules (fischer et al., 2009). Then, newly soluble tau proteins are targeted by post-translational modifications that directly or indirectly alter tau conformation, promoting tau dimerization in an anti-parallel manner. Stable tau dimers form tau oligomers, which continue in the aggregation process
  Evidence (PMID 21215781; Homo sapiens; The effect has been demonstrated using P10636-8): Gsk3b phosphorylates tau at t231tau phosphorylation at t231, s235 and s262 also contributes to the dissociation of tau from microtubules
  Evidence (PMID 9771888; Homo sapiens, neuron; The effect has been demonstrated using P10636-8): Tau is phosphorylated by gsk-3 at several sites found in alzheimer disease and its biological activity markedly inhibited only after it is prephosphorylated by a-kinase.
- GSK3B up-regulates the activity of GSK3B by phosphorylation at Tyr216 (RGEPNVSyICSRYYR).
  Evidence (PMID 14570592; Homo sapiens, HEK-293 cell): However, in the present study, we clearly demonstrate that GSK3_ is capable of catalysing the autophosphorylation of Tyr216 in vitro.
  Evidence (PMID 20331603; Homo sapiens): Phosphorylation of the residue Tyrosine in 216 position results in the constitutive activity of GSK-3beta and believed to be important target for signal transduction.
- GSK3B acts, with unknown effect, on APP by phosphorylation at Thr743 (VEVDAAVtPEERHLS).
  Evidence (PMID 8764598; in vitro): The sole site of phosphorylation in APPcyt by GSK-3beta was determined by phosphoamino acid analysis and phosphorylation of APPcyt mutant peptides to be Thr743 (numbering as for APP770).
- GSK3B up-regulates BAX by phosphorylation at Ser163 (GGWDGLLsYFGTPTW).
  Evidence (PMID 15525785; Homo sapiens, neuron): Glycogen synthase kinase-3beta phosphorylates bax and promotes its mitochondrial localization during neuronal apoptosis. Gsk-3beta directly phosphorylated bax(alpha) on ser163
- GSK3B destabilizes BCL2 by phosphorylation at Ser70 (RDPVARTsPLQTPAA).
  Evidence (PMID 29107113; Homo sapiens): A previous study has demonstrated that GSK3B triggers the degradation of BCL2 by inducing phosphorylation of BCL2 at Ser70, which induced autophagy by interrupting the interaction between BECN1 and BCL2 [32].
- TRADD (Tumor necrosis factor receptor type 1-associated DEATH domain protein) up-regulates the activity of FADD by binding.
  Evidence (PMID 8565075; Homo sapiens, HEK-293 cell): The strong interaction between tradd and fadd occurs via their death domains.
  Evidence (PMID 18545270; Homo sapiens): Tradd recruits fadd
- TRADD up-regulates the activity of CASP8 by binding.
  Evidence (PMID 14585074; Homo sapiens): Tradd recruits caspase-8
- CDK5/CDK5R1 (complex: CDK5, CDK5R1) down-regulates MAPT by phosphorylation at Ser235 (SPQDSPPsKASPAQD), Ser519 (SGYSSPGsPGTPGSR), Thr548 (KKVAVVRtPPKSPSS), Thr522 (SSPGSPGtPGSRSRT).
  Evidence (PMID 21215781; Homo sapiens): Cdk5 regulates app (amyloid precursor protein) processing and tau hyperphosphorylationtau phosphorylation at t231, s235 and s262 also contributes to the dissociation of tau from microtubules
  Evidence (PMID 12226093; Homo sapiens, Alzheimer disease specific cell type; The effect has been demonstrated using P10636-8): Phosphopeptide mapping revealed enhanced phosphorylation of ser(202)/thr(205) residues by p25-cdk5 considering the fact that phosphorylation of ser(202)/thr(205) antagonizes the tau-mediated nucleation of tubulin, p25-cdk5 may play a pivotal role in neuronal cell death in alzheimer's disease.
  Evidence (PMID 21215781; Homo sapiens; The effect has been demonstrated using P10636-8): However, other kinases, such as cdk5, p38 and pka, also phosphorylate tau at t231tau phosphorylation at t231, s235 and s262 also contributes to the dissociation of tau from microtubules
- CDK5/CDK5R1 (complex) down-regulates the activity of MAPT by phosphorylation at Ser516 (GDRSGYSsPGSPGTP), Ser713 (GAEIVYKsPVVSGDT), Ser552 (VVRTPPKsPSSAKSR), Thr548 (KKVAVVRtPPKSPSS), Ser721 (PVVSGDTsPRHLSNV), Thr534 (SRTPSLPtPPTREPK), Thr522 (SSPGSPGtPGSRSRT), Ser519 (SGYSSPGsPGTPGSR), Thr498 (KTPPAPKtPPSSGEP), Thr529 (TPGSRSRtPSLPTPP), Ser531 (GSRSRTPsLPTPPTR).
  Evidence (PMID 12387894; Homo sapiens, Alzheimer disease specific cell type): We found that cdk5 phosphorylated tau(441) at Thr-181, Ser-199, Ser-202, Thr-205, Thr-212, Ser-214, Thr-217, Thr-231, Ser-235, Ser-396, and Ser-404, but not at Ser-262, Ser-400, Thr-403, Ser-409, Ser-413, or Ser-422. GSK-3beta phosphorylated all the cdk5-catalyzed sites above except Ser-235.
- BCL2 (Apoptosis regulator Bcl-2) down-regulates the activity of BAX by binding.
  Evidence (PMID 8183370; Homo sapiens, B-lymphocyte, lymphoma cell): Bcl-2 has the unique oncogenic role of extending cell survival by inhibiting a variety of apoptotic deaths. Bcl-2 exerts its action through heterodimerization with bax.
- BCL2 down-regulates Apoptosis (phenotype) (indirect).
  Evidence (PMID 1286168; Homo sapiens): Bcl-2 functions to inhibit apoptosis in a variety of in vitro and in vivo experiments, suggesting interference with a central mechanism of apoptosis
- BCL2 down-regulates the activity of CYCS (indirect).
  Evidence (PMID 12624108; Homo sapiens, HeLa cell): Bcl-2 blocked the release of mitochondrial cytochrome c
- BAX (Apoptosis regulator BAX) up-regulates the activity of BAX by binding.
  Evidence (PMID 10629050; Homo sapiens; Following Bid-induced conformational change): Following bid-induced conformational change, bax oligomerizes and inserts tightly within the outer mitochondrial membrane. The integration of bax in the outer mitochondrial membrane is followed by cytochrome crelease
- BAX down-regulates the activity of BCL2 by binding.
  Evidence (PMID 8358790): Bax shows extensive amino acid homology with Bcl-2 and forms homodimers and heterodimers with Bcl-2 in vivo. When Bax predominates, programed cell death is accelerated, and the death repressor activity of Bcl-2 is countered.
- BAX up-regulates Apoptosis (phenotype) (indirect).
  Evidence (PMID 23567751; Homo sapiens): The mitochondrial pathway of apoptosis proceeds when the outer mitochondrial membrane (OMM) is compromised by the pro-apoptotic BCL-2 family members, BAK and BAX. Once activated, BAK and BAX form proteolipid pores in the OMM leading to mitochondrial outer membrane permeabilization (MOMP), and the release of inner membrane space proteins, such as cytochrome c, which promotes caspase activation.
- BAX up-regulates CYCS (indirect).
  Evidence (PMID 18097445; Homo sapiens): This process of mitochondrial outer membrane permeabilization (momp) results in the release of cycs.it is commonly thought that bax and bak form pores in membranes
- BAX up-regulates CYCS by relocalization.
  Evidence (PMID 10629050; Homo sapiens; Translocation from Mitochondria to Cytosol): The integration of bax oligomers in the outer mitochondrial membrane is followed by cytochrome crelease
- FADD (FAS-associated death domain protein) up-regulates the activity of CASP8 by binding.
  Evidence (PMID 11717445; Homo sapiens): Fadd recruits caspase-8 through homotypic interactions of death-effector domains (deds), leading to caspase-8 activation and apoptosis. In turn, fadd recruits the zymogen form of the apoptosis-initiating protease caspase-8, through homophilic interaction of death effector domains.
- NAE1 (NEDD8-activating enzyme E1 regulatory subunit) up-regulates Apoptosis (phenotype) (indirect).
  Evidence (PMID 25568892; Homo sapiens, neuron): Overexpression of AppBp1 in primary neurons induces apoptosis through the neddylation pathway
- CASP8 (Caspase-8) up-regulates the activity of PSEN2 by cleavage at Asp326 (YDPEMEEdSYDSFGE), Asp329 (EMEEDSYdSFGEPSY).
  Evidence (PMID 10069390; in vitro): In decreasing order of activity, caspase-8, -3, -1, -6 and -7 proteolysed PS2 at the recognition site D326SYD329.
- CASP8 up-regulates the activity of PSEN1 by cleavage at Asp345 (EEWEAQRdSHLGPHR), Asp333 (DTVAENDdGGFSEEW).
  Evidence (PMID 10069390; in vitro): Remarkably, the caspases acting on PS1 could be subdivided in two groups. One group, containing caspase-8, -6 and -11, cleaved PS1 after residues ENDD329 and to a lesser extent after residues AQRD341. A second group consisting of caspase-3, -7 and -1 acted uniquely on AQRD341. Importantly, these two cleavage sites were also recognized by caspases in the C-terminal PS1 fragment produced by constitutive proteolysis.
- CASP8 up-regulates the activity of CASP3 by cleavage.
  Evidence (PMID 21295084; Homo sapiens): Triggering of the DISC leads to caspase-8 activation. Active caspase-8 cleaves caspase-3 which, in type I cells, leads to cell death induction.
  Evidence (PMID 16964285; Homo sapiens, HEK-293 cell): Casp8 induces apoptosis by directly activating casp3.
  Evidence (PMID 10988287; Mus musculus, MEF cell): The temporal pattern of caspase-8 cleavage is consistent with the possibility that it may function upstream of caspase-3 during p53-dependent apoptosis.
- CASP8 up-regulates the activity of CYCS (indirect).
  Evidence (PMID 10364179; Homo sapiens, JURKAT cell; Translocation from Mitochondria to Cytosol): Caspase-8 triggered rapid cytochrome c release from mitochondria. The effect was indirect.
- CASP8 up-regulates the activity of BID by cleavage at Asp60 (GYDELQTdGNRSSHS).
  Evidence (PMID 9727492; Homo sapiens, MCF-7 cell): Caspase-8 cleaves bid at aspartic acid residue 60 (asp60) cleavage of bid by casp8 releases its potent proapoptotic activity
- CASP8 up-regulates Apoptosis (phenotype) (indirect).
  Evidence (PMID 14585074; Homo sapiens): Downstream of caspase-8 activation, apoptosis induction takes place
- Neurofibrillary tangle formation (phenotype) up-regulates Apoptosis (phenotype) (indirect).
  Evidence (PMID 11578751; Homo sapiens): Alzheimer's disease, the cause of one of the most common types of dementia, is a brain disorder affecting the elderly and is characterized by the formation of two main protein aggregates: senile plaques and neurofibrillary tangles, which are involved in the process leading to progressive neuronal degeneration and death
- Amyloid_fibril_formation (phenotype) up-regulates Apoptosis (phenotype) (indirect).
  Evidence (PMID 11578751; Homo sapiens, Alzheimer disease specific cell type): Alzheimer's disease, the cause of one of the most common types of dementia, is a brain disorder affecting the elderly and is characterized by the formation of two main protein aggregates: senile plaques and neurofibrillary tangles, which are involved in the process leading to progressive neuronal degeneration and death
- CASP3 (Caspase-3) up-regulates the activity of PSEN2 by cleavage at Asp329 (EMEEDSYdSFGEPSY), Asp326 (YDPEMEEdSYDSFGE).
  Evidence (PMID 10069390; in vitro): In decreasing order of activity, caspase-8, -3, -1, -6 and -7 proteolysed PS2 at the recognition site D326SYD329.
- CASP3 up-regulates the activity of PSEN1 by cleavage at Asp345 (EEWEAQRdSHLGPHR).
  Evidence (PMID 10069390; in vitro): Remarkably, the caspases acting on PS1 could be subdivided in two groups. One group, containing caspase-8, -6 and -11, cleaved PS1 after residues ENDD329 and to a lesser extent after residues AQRD341. A second group consisting of caspase-3, -7 and -1 acted uniquely on AQRD341. Importantly, these two cleavage sites were also recognized by caspases in the C-terminal PS1 fragment produced by constitutive proteolysis.
- CASP3 up-regulates Apoptosis (phenotype) (indirect).
  Evidence (PMID 14585074; Homo sapiens): Caspase-3 is responsible for apoptosis execution
- BID (BH3-interacting domain death agonist) up-regulates BAX by binding.
  Evidence (PMID 10629050; Homo sapiens): Bid, a bh3-domain-only protein which interacts with bax, was able to trigger a conformational change in bax.
  Evidence (PMID 12242151; Homo sapiens): We find short peptides representing the alpha-helical bh3 domains of bid or bim are capable of inducing oligomerization of bak and bax to release cytochrome cthe first alfa helix of bax plays a necessary role in its ligand-induced activation by the bh3-only proteins bid and puma
  Evidence (PMID 17289999; Homo sapiens): We find short peptides representing the alpha-helical bh3 domains of bid or bim are capable of inducing oligomerization of bak and bax to release cytochrome cthe first alfa helix of bax plays a necessary role in its ligand-induced activation by the bh3-only proteins bid and puma
  Evidence (PMID 15574335; Homo sapiens): We find short peptides representing the alpha-helical bh3 domains of bid or bim are capable of inducing oligomerization of bak and bax to release cytochrome cthe first alfa helix of bax plays a necessary role in its ligand-induced activation by the bh3-only proteins bid and puma
- BID up-regulates the activity of CYCS (indirect).
  Evidence (PMID 9727492; Homo sapiens; Translocation from Mitochondria to Cytosol): TBID induces first the clustering of mitochondria around the nuclei and release of cytochrome c.
- CYCS up-regulates the activity of APAF1 by binding.
  Evidence (PMID 15907471; Homo sapiens): Cytochrome c (Cyt c) is then released from the intermembrane space of the mitochondrion into the cytosol, where it binds to apoptotic protease-activating factor 1 (Apaf-1) in the presence of ATP/dATP to form the apoptosome.
  Evidence (PMID 9267021; Homo sapiens; Cytochrome C released from mitochondria): Once released from mitochondria, cytochrome c binds to Apaf-1, which may trigger the activation of caspase-3 in the presence of dATP.
  Evidence (PMID 15829969; Homo sapiens): During apoptosis, Apaf-1 binds to cytochrome c and in the presence of ATP/dATP forms an apoptosome, leading to the recruitment and activation of the initiator caspase, caspase-9.
  Evidence (PMID 16977332; Homo sapiens): Apaf-1 exists in an inactive conformation in cells and is activated through binding to cytochrome c and dATP.
- Apoptosome (complex: APAF1, CASP9, CYCS) up-regulates the activity of CASP3 by cleavage.
  Evidence (PMID 15657060; Homo sapiens): Following autoprocessing in the apoptosome, caspase-9 cleaves and activates caspase-3.
  Evidence (PMID 9390557; Homo sapiens, HeLa cell): Activated caspase-9 in turn cleaves and activates caspase-3. Mutation of the active site of caspase-9 attenuated the activation of caspase-3 and cellular apoptotic response in vivo, indicating that caspase-9 is the most upstream member of the apoptotic protease cascade.

Genes: APAF1, APH1A, APP, BAX, BCL2, BID, CAPN1, CASP3, CASP8, CASP9, CAST, CDK5, CDK5R1, CYCS, FADD, GSK3A, GSK3B, MAPT, NAE1, NCSTN, PSEN1, PSEN2, PSENEN, TNF, TNFRSF1A, TRADD